MNXR205669: reaction in the MetaNetX namespace

Reaction: Dolichol phosphate, human uterine homolog + (GlcNAc)2 (Man)6 (PP-Dol)1 = (alpha-D-Mannosyl)4-beta-D-mannosyl-diacetylchitobiosyldiphosphodolichol, human liver homolog + Dolichyl phosphate D-mannose
Not balanced or not checked.
Compounds:
- Dolichol phosphate, human uterine homolog (MNXM1107956; biggM:dolp_U), C25H43O4P, charge -2, SMILES CC(C)=CCC/C(C)=C/CC/C(C)=C/CC/C(C)=C\CCC(C)CCOP(=O)([O-])[O-]
- (GlcNAc)2 (Man)6 (PP-Dol)1 (MNXM1563771; vmhM:M01896), C25H39N5O29P5*3, charge 0, SMILES [*][C@@H]1O[C@H](COP(=O)(O)O[C@H]2[C@@H](O)[C@H]([*])O[C@@H]2COP(=O)(O)O[C@H]2[C@@H](O)[C@H]([*])O[C@@H]2COP(=O)(O)OP(=O)(O)OP(=O)(O)OC[C@H]2O[C@@H](N3C=NC4=C3N=C(N)NC4=O)[C@H](O)[C@@H]2O)[C@@H](O)[C@H]1O
- (alpha-D-Mannosyl)4-beta-D-mannosyl-diacetylchitobiosyldiphosphodolichol, human liver homolog (MNXM1560674; vmhM:m4mpdol_L), C71H122N2O42P2, charge 0, SMILES CC(C)=CCC/C(C)=C/CC/C(C)=C/CC/C(C)=C\CCC(C)CCOP(=O)(O)OP(=O)(O)O[C@H]1O[C@H](CO)[C@@H](O[C@@H]2O[C@H](CO)[C@@H](O[C@@H]3O[C@H](CO[C@H]4O[C@H](CO)[C@@H](O)[C@H](O)[C@@H]4O)[C@@H](O)[C@H](O[C@H]4O[C@H](CO)[C@@H](O)[C@H](O)[C@@H]4O[C@H]4O[C@H](CO)[C@@H](O)[C@H](O)[C@@H]4O[C@H]4O[C@H](CO)[C@@H](O)[C@H](O)[C@@H]4O)[C@@H]3O)[C@H](O)[C@H]2N=C(C)O)[C@H](O)[C@H]1N=C(C)O
- Dolichyl phosphate D-mannose (MNXM2667; sabiorkM:6903), C31H55O9P, charge 0, SMILES CC(C)=CCC/C(C)=C/CC/C(C)=C/CC/C(C)=C\CCC(C)CCOP(=O)(O)O[C@@H]1O[C@H](CO)[C@@H](O)[C@H](O)[C@@H]1O

The same reaction in each source database:
- VMH HMR_7274: Dolichyl phosphate D-mannose, human liver homolog + (alpha-D-Mannosyl)4-beta-D-mannosyl-diacetylchitobiosyldiphosphodolichol, human liver homolog => dolichyl phosphate(2-) + (GlcNAc)2 (Man)6 (PP-Dol)1
